SYTL4 (synaptotagmin-like 4)
Signalling relations curated in SPIKE. Organism: Homo sapiens.

- Interacts with: RAB3A (IP) [PMID 16189514]; RAB27B (IP) [PMID 16189514]; RAB8A (IP) [PMID 16189514]; INS (IP) [PMID 16189514]